EC 1.1.1.93: tartrate dehydrogenase

Reaction catalysed:
- tartrate + NAD(+) = 2-hydroxy-3-oxosuccinate + NADH + H(+)
Other names: mesotartrate dehydrogenase
Class: Oxidoreductases (EC 1.-.-.-) > Acting on the CH-OH group of donors (EC 1.1.-.-) > With NAD(+) or NADP(+) as acceptor (EC 1.1.1.-)
Rhea reactions: (2R,3R)-tartrate + NAD(+) = 2-hydroxy-3-oxosuccinate + NADH + H(+) (RHEA:15209); (2R,3S)-tartrate + NAD(+) = 2-hydroxy-3-oxosuccinate + NADH + H(+) (RHEA:16457); tartrate + NAD(+) = 2-hydroxy-3-oxosuccinate + NADH + H(+) (RHEA:18853)
Cofactors recorded on its proteins: Mg(2+) (7), Mn(2+) (7), K(+) (7)
Pathways recorded on its proteins:
- Carbohydrate acid metabolism; tartrate degradation; 2-hydroxy-3-oxosuccinate from L-tartrate (6)
- Carbohydrate acid metabolism; tartrate degradation; 2-hydroxy-3-oxosuccinate from meso-tartrate (6)
- Carbohydrate acid metabolism; tartrate degradation; D-glycerate from L-tartrate (6)

Swiss-Prot proteins (7 in 3 organisms):
- Bacillus subtilis (strain 168): ycsA (P42958)
- Gillisella vitis (Agrobacterium vitis): ttuC (Q44471), ttuC (P70787), ttuC' (O34296), ttuC' (P70792), ttuC' (O34295)
- Pseudomonas putida (Arthrobacter siderocapsulatus): Q51945
